Organism: Armillaria mellea
EC: 1.14.19.-
Specific function: Flavin-dependent halogenase involved in the biosynthesis of melleolides, a range of antifungal and phytotoxic polyketide derivatives composed of an orsellinic acid (OA) moiety esterified to various sesquiterpene alcohols. The halogenase catalyzes the transfer of a single chlorine atom to the melleolide backbone, resulting in a 6'-chloromelleolide product. The enzyme acts on free substrate and does not depend on carrier-protein-dependent acceptor molecules.
Domains: Trp_halogenase (PF04820)

## Associated metabolites
Chlorine atom

## Gene Ontology
Molecular function: monooxygenase activity

## References
PMID 21376582, PMID 23864890, PMID 26952552, PMID 27592257, PMID 29614282, PMID 31488037, PMID 25746621, PMID 31746694, PMID 26655762

Protein: Flavin-dependent halogenase armH3 (gene ARMH3, UniProt A0A0U2JT80, HMDBP12737)